5-methoxycarbonylmethyl-2-thiouridine-tRNA biosynthesis: steps and enzymes across species

Class: tRNA modification. Curated in 76 organisms.

Members:
- Cytoplasmic tRNA 2-thiolation protein 2, 54 proteins
- Cytoplasmic tRNA 2-thiolation protein 1 (EC 2.7.7.-), 46 proteins
- Ubiquitin-related modifier 1, 30 proteins
- Adenylyltransferase and sulfurtransferase MOCS3 (EC 2.7.7.80, 2.8.1.11), 23 proteins: [molybdopterin-synthase sulfur-carrier protein]-C-terminal Gly-Gly + ATP + H(+) = [molybdopterin-synthase sulfur-carrier protein]-C-terminal Gly-Gly-AMP + diphosphate; [molybdopterin-synthase sulfur-carrier protein]-C-terminal Gly-Gly-AMP + S-sulfanyl-L-cysteinyl-[cysteine desulfurase] + AH2 = [molybdopterin-synthase sulfur-carrier protein]-C-terminal-Gly-aminoethanethioate + L-cysteinyl-[cysteine desulfurase] + A + AMP + 2 H(+)
- Ubiquitin-related modifier 1 homolog, 22 proteins
- Elongator complex protein 3 (EC 2.3.1.311), 14 proteins: uridine(34) in tRNA + acetyl-CoA + S-adenosyl-L-methionine + H2O = 5-(carboxymethyl)uridine(34) in tRNA + 5'-deoxyadenosine + L-methionine + CoA + 2 H(+)
- Adenylyltransferase and sulfurtransferase UBA4 (EC 2.7.7.-, 2.8.1.-), 14 proteins
- Elongator complex protein 4, 12 proteins
- Adenylyltransferase and sulfurtransferase uba4 (EC 2.7.7.80, 2.8.1.11), 11 proteins: [molybdopterin-synthase sulfur-carrier protein]-C-terminal Gly-Gly + ATP + H(+) = [molybdopterin-synthase sulfur-carrier protein]-C-terminal Gly-Gly-AMP + diphosphate; [molybdopterin-synthase sulfur-carrier protein]-C-terminal Gly-Gly-AMP + S-sulfanyl-L-cysteinyl-[cysteine desulfurase] + AH2 = [molybdopterin-synthase sulfur-carrier protein]-C-terminal-Gly-aminoethanethioate + L-cysteinyl-[cysteine desulfurase] + A + AMP + 2 H(+)
- Elongator complex protein 2, 10 proteins
- Elongator complex protein 6, 10 proteins
- Elongator complex protein 1, 8 proteins
- Elongator complex protein 5, 8 proteins
- Adenylyltransferase and sulfurtransferase MOCS3-2 (EC 2.7.7.80, 2.8.1.11), 2 proteins: [molybdopterin-synthase sulfur-carrier protein]-C-terminal Gly-Gly + ATP + H(+) = [molybdopterin-synthase sulfur-carrier protein]-C-terminal Gly-Gly-AMP + diphosphate; [molybdopterin-synthase sulfur-carrier protein]-C-terminal Gly-Gly-AMP + S-sulfanyl-L-cysteinyl-[cysteine desulfurase] + AH2 = [molybdopterin-synthase sulfur-carrier protein]-C-terminal-Gly-aminoethanethioate + L-cysteinyl-[cysteine desulfurase] + A + AMP + 2 H(+)
- Adenylyltransferase and sulfurtransferase MOCS3-1 (EC 2.7.7.80, 2.8.1.11), 2 proteins: [molybdopterin-synthase sulfur-carrier protein]-C-terminal Gly-Gly + ATP + H(+) = [molybdopterin-synthase sulfur-carrier protein]-C-terminal Gly-Gly-AMP + diphosphate; [molybdopterin-synthase sulfur-carrier protein]-C-terminal Gly-Gly-AMP + S-sulfanyl-L-cysteinyl-[cysteine desulfurase] + AH2 = [molybdopterin-synthase sulfur-carrier protein]-C-terminal-Gly-aminoethanethioate + L-cysteinyl-[cysteine desulfurase] + A + AMP + 2 H(+)
- Ubiquitin-related modifier 1 homolog 1, 1 protein
- Ubiquitin-related modifier 1 homolog 2, 1 protein
- Elongator complex protein 3 (EC 2.3.1.311, 2.3.1.48), 1 protein: uridine(34) in tRNA + acetyl-CoA + S-adenosyl-L-methionine + H2O = 5-(carboxymethyl)uridine(34) in tRNA + 5'-deoxyadenosine + L-methionine + CoA + 2 H(+); L-lysyl-[protein] + acetyl-CoA = N(6)-acetyl-L-lysyl-[protein] + CoA + H(+)
- Elongator complex protein 6 homolog, 1 protein
- Adenylyltransferase and sulfurtransferase uba4 (EC 2.7.7.-, 2.8.1.-), 1 protein
- Cytoplasmic tRNA 2-thiolation protein 2-A, 1 protein
- Cytoplasmic tRNA 2-thiolation protein 2-B, 1 protein
- Putative elongator complex protein 1, 1 protein
- tRNA 2-thiolation protein NcsA (EC 2.7.7.-), 1 protein
